4-Nitrobenzoate
KEGG compound C18625
Also called: 4-Nitrobenzoic acid; p-Nitrobenzoic acid

Properties:
* Formula: C7H5NO4
* Exact mass: 167.0219
* Mol weight: 167.12

Reactions:
* 4-Aminobenzoate + Reduced acceptor + 2 Oxygen <=> 4-Nitrobenzoate + Acceptor + 2 H2O (R12675, EC 1.14.99.68)
* 4-Nitrobenzoate + 2 NADPH + 2 H+ <=> 4-Hydroxylaminobenzoate + 2 NADP+ + H2O (R13557, EC 1.7.1.-)

Pathways:
* Aminobenzoate degradation (map00627)
* Microbial metabolism in diverse environments (map01120)

Cross-references:
* PubChem: 124489299
* ChEBI: 262350
* PDB-CCD: 4NB[PDBj]
